PCK1
Organism: Homo sapiens
Identifier: P35558
Protein name: Phosphoenolpyruvate carboxykinase, cytosolic [GTP]

Regulation collected from pathway and interaction resources:
- BAG6 (Large proline-rich protein BAG6) inhibits PCK1 [SIGNOR; PMID 21726808]
- CEBPA+FOXO1 complex activates PCK1 [SPIKE; PMID 18391971]
- EP300 (Histone acetyltransferase p300) inhibits PCK1 [SIGNOR; PMID 21726808]
- FOXO1 (Forkhead box protein O1) activates PCK1 [SPIKE, Wang; PMID 17627282]
- RARA (Retinoic acid receptor alpha) acts on PCK1 [SPIKE; PMID 16081280]
- SIRT2 (NAD-dependent protein deacetylase sirtuin-2) activates PCK1 [SIGNOR; PMID 21726808]
- UBR5 (E3 ubiquitin-protein ligase UBR5) inhibits PCK1 [SIGNOR; PMID 21726808]
- Signalling regulators without a cited paper, each acts on PCK1: AKT1 [PhosphoSite, Sparser]
- Signalling regulators without a cited paper, each activates PCK1: CREB1, FOXA2, FOXA3, PPARG, RXRA, RXRB, RXRG [Wang]
- CREB1 (Cyclic AMP-responsive element-binding protein 1) induces transcription of PCK1 [ExTRI, KEGG, NTNU.Curated, RegNetwork, TRED, DoRothEA confidence A; PMID 10085123, 10854692, 11092886, 1655770, 16803882, 19583954, 20022930, 20137375, 20688914, 20797423, 21406501, 23058912, 24046422, 8093246, 8386317, 9593667]
- CEBPB (CCAAT/enhancer-binding protein beta) induces transcription of PCK1 [ExTRI, NTNU.Curated; PMID 10026211, 10224054, 10681569, 10854692, 11453665, 12070172, 12560325, 15793235, 20797423, 20930553, 22955269, 8093246, 8928898, 9867832]
- HNF4A (Hepatocyte nuclear factor 4-alpha) induces transcription of PCK1 [ARACNe-GTEx, DoRothEA-A, ENCODE-proximal, ExTRI, GEREDB, HTRI, HTRIdb, KEGG, NTNU.Curated, PAZAR, SIGNOR, TFactS, DoRothEA confidence A; PMID 11557972, 12840167, 14722127, 16308421, 19651778, 19720831, 20577053, 7819133, 7831301, 7935427]
- CEBPA (CCAAT/enhancer-binding protein alpha) induces transcription of PCK1 [ARACNe-GTEx, ExTRI, GEREDB, NTNU.Curated, PAZAR, TRRUST, DoRothEA confidence A; PMID 10224054, 10681569, 10854692, 12237288, 12560325, 17094771, 7935427, 8093246, 9867832]
- NR0B2 (Nuclear receptor subfamily 0 group B member 2) induces transcription of PCK1 [ExTRI, NTNU.Curated; PMID 12324453, 15358835, 17094771, 18459945, 18505831, 19720831, 20688914, 22977252]
- PPARG (Peroxisome proliferator-activated receptor gamma) induces transcription of PCK1 [ARACNe-GTEx, ExTRI, KEGG, NTNU.Curated, RegNetwork, TRED, DoRothEA confidence A; PMID 11399762, 11728630, 12560325, 20124556, 21406501, 21450790, 7799943, 9518257]
- FOXO1 (Forkhead box protein O1) induces transcription of PCK1 [DoRothEA-A, ExTRI, KEGG, NTNU.Curated, SIGNOR, TFactS, TFe, DoRothEA confidence A; PMID 11467835, 16375695, 16492665, 16804074, 22296760, 22521266, 23995837]
- NR3C1 (Glucocorticoid receptor) induces transcription of PCK1 [ExTRI, NTNU.Curated, SIGNOR; PMID 11069927, 11333185, 11557972, 12560325, 16100117, 17095578, 26652733]
- ATF2 (Cyclic AMP-dependent transcription factor ATF-2) induces transcription of PCK1 [ExTRI, GEREDB, KEGG, RegNetwork, TRED, TRRUST, DoRothEA confidence A; PMID 11042264, 12453892, 15907483, 17314398, 9712902]
- FOXM1 (Forkhead box protein M1) induces transcription of PCK1 [ExTRI, NTNU.Curated; PMID 15358835, 7532283, 8817653]
- HNF1A (Hepatocyte nuclear factor 1-alpha) induces transcription of PCK1 [ExTRI, NTNU.Curated; PMID 14585510, 7935427, 9039828]
- NFKB1 complex represses transcription of PCK1 [ExTRI, NTNU.Curated; PMID 10913132, 17456789, 20137375]
- NFKB1+NFKB2 complex represses transcription of PCK1 [ExTRI, NTNU.Curated; PMID 10913132, 17456789, 20137375]
- NFKB1+REL complex represses transcription of PCK1 [ExTRI, NTNU.Curated; PMID 10913132, 17456789, 20137375]
- NFKB1+RELA complex represses transcription of PCK1 [ExTRI, NTNU.Curated; PMID 10913132, 17456789, 20137375]
- NFKB1+RELB complex represses transcription of PCK1 [ExTRI, NTNU.Curated; PMID 10913132, 17456789, 20137375]
- NFKB2 complex represses transcription of PCK1 [ExTRI, NTNU.Curated; PMID 10913132, 17456789, 20137375]
- NFKB2+REL complex represses transcription of PCK1 [ExTRI, NTNU.Curated; PMID 10913132, 17456789, 20137375]
- NFKB2+RELA complex represses transcription of PCK1 [ExTRI, NTNU.Curated; PMID 10913132, 17456789, 20137375]
- NFKB2+RELB complex represses transcription of PCK1 [ExTRI, NTNU.Curated; PMID 10913132, 17456789, 20137375]
- REL complex represses transcription of PCK1 [ExTRI, NTNU.Curated; PMID 10913132, 17456789, 20137375]
- RELA complex represses transcription of PCK1 [ExTRI, NTNU.Curated; PMID 10913132, 17456789, 20137375]
- RELA+RELB complex represses transcription of PCK1 [ExTRI, NTNU.Curated; PMID 10913132, 17456789, 20137375]
- RELB complex represses transcription of PCK1 [ExTRI, NTNU.Curated; PMID 10913132, 17456789, 20137375]
- REL+RELA complex represses transcription of PCK1 [ExTRI, NTNU.Curated; PMID 10913132, 17456789, 20137375]
- REL+RELB complex represses transcription of PCK1 [ExTRI, NTNU.Curated; PMID 10913132, 17456789, 20137375]
- SREBF1 (Sterol regulatory element-binding protein 1) represses transcription of PCK1 [ExTRI, GEREDB, NTNU.Curated, TFactS, TRRUST, DoRothEA confidence D; PMID 11443121, 14722127, 14744869]
- FOSB+JUN complex represses transcription of PCK1 [ExTRI, NTNU.Curated; PMID 1325459, 19651778]
- FOSB+JUNB complex represses transcription of PCK1 [ExTRI, NTNU.Curated; PMID 1325459, 19651778]
- FOSB+JUND complex represses transcription of PCK1 [ExTRI, NTNU.Curated; PMID 1325459, 19651778]
- FOSL1+JUN complex represses transcription of PCK1 [ExTRI, NTNU.Curated; PMID 1325459, 19651778]
- FOSL1+JUNB complex represses transcription of PCK1 [ExTRI, NTNU.Curated; PMID 1325459, 19651778]
- FOSL1+JUND complex represses transcription of PCK1 [ExTRI, NTNU.Curated; PMID 1325459, 19651778]
- FOSL2+JUN complex represses transcription of PCK1 [ExTRI, NTNU.Curated; PMID 1325459, 19651778]
- FOSL2+JUNB complex represses transcription of PCK1 [ExTRI, NTNU.Curated; PMID 1325459, 19651778]
- FOSL2+JUND complex represses transcription of PCK1 [ExTRI, NTNU.Curated; PMID 1325459, 19651778]
- FOS+JUN complex represses transcription of PCK1 [ExTRI, NTNU.Curated; PMID 1325459, 19651778]
- FOS+JUNB complex represses transcription of PCK1 [ExTRI, NTNU.Curated; PMID 1325459, 19651778]
- FOS+JUND complex represses transcription of PCK1 [ExTRI, NTNU.Curated; PMID 1325459, 19651778]
- JUN (Transcription factor Jun) represses transcription of PCK1 [ExTRI, NTNU.Curated; PMID 1325459, 19651778]
- JUN complex represses transcription of PCK1 [ExTRI, NTNU.Curated; PMID 1325459, 19651778]
- JUNB complex represses transcription of PCK1 [ExTRI, NTNU.Curated; PMID 1325459, 19651778]
- JUNB+JUND complex represses transcription of PCK1 [ExTRI, NTNU.Curated; PMID 1325459, 19651778]
- JUND complex represses transcription of PCK1 [ExTRI, NTNU.Curated; PMID 1325459, 19651778]
- JUN+JUNB complex represses transcription of PCK1 [ExTRI, NTNU.Curated; PMID 1325459, 19651778]
- JUN+JUND complex represses transcription of PCK1 [ExTRI, NTNU.Curated; PMID 1325459, 19651778]
- RELA (Transcription factor p65) represses transcription of PCK1 [ExTRI, NTNU.Curated; PMID 10913132, 20137375]
- SP1 (Transcription factor Sp1) induces transcription of PCK1 [ENCODE-proximal, ExTRI, NTNU.Curated, RegNetwork, TFactS, TRED, TRRUST, DoRothEA confidence A; PMID 14744869, 19329064]
- ZNF692 (Zinc finger protein 692) represses transcription of PCK1 [ExTRI, GOA, SIGNOR; PMID 17097062, 21910974]
- ATF3 (Cyclic AMP-dependent transcription factor ATF-3) represses transcription of PCK1 [ExTRI, NTNU.Curated, ReMap, DoRothEA confidence D; PMID 11916968]
- ATF6 (Cyclic AMP-dependent transcription factor ATF-6 alpha) induces transcription of PCK1 [ExTRI, NTNU.Curated; PMID 20022930]
- CRTC2 (CREB-regulated transcription coactivator 2) induces transcription of PCK1 [KEGG, SIGNOR; PMID 26652733]
- ESRRA (Steroid hormone receptor ERR1) represses transcription of PCK1 [ExTRI, NTNU.Curated; PMID 16267049]
- FOS (Protein c-Fos) represses transcription of PCK1 [ExTRI, NTNU.Curated; PMID 1325459]
- NR1D1 (Nuclear receptor subfamily 1 group D member 1) represses transcription of PCK1 [ExTRI, NTNU.Curated; PMID 24311788]
- NR2C2 (Nuclear receptor subfamily 2 group C member 2) induces transcription of PCK1 [ExTRI, NTNU.Curated; PMID 17827404]
- PPARA (Peroxisome proliferator-activated receptor alpha) induces transcription of PCK1 [ExTRI, KEGG, NTNU.Curated, RegNetwork, TRED, DoRothEA confidence A; PMID 11728630]
- PPARD (Peroxisome proliferator-activated receptor delta) induces transcription of PCK1 [ExTRI, NTNU.Curated; PMID 11728630]
- RARA (Retinoic acid receptor alpha) induces transcription of PCK1 [ExTRI, PAZAR, RegNetwork, TRED, DoRothEA confidence A; PMID 21519922]
- RXRA (Retinoic acid receptor RXR-alpha) induces transcription of PCK1 [ENCODE-proximal, NTNU.Curated; PMID 21450790]
- SREBF2 (Sterol regulatory element-binding protein 2) represses transcription of PCK1 [TFactS; PMID 14744869]
- ZBTB46 (Zinc finger and BTB domain-containing protein 46) induces transcription of PCK1 [SIGNOR; PMID 30962287]
- ZNF746 (Zinc finger protein 746) induces transcription of PCK1 [GOA, IntAct, DoRothEA confidence D; PMID 21376232]
- Transcription factors without a cited paper, each represses transcription of PCK1: NR2F1, NR2F2 [TFactS]
- Transcription factors without a cited paper, each regulates transcription of PCK1: RXRG [HOCOMOCO, KEGG, DoRothEA confidence C]
- hsa-miR-33b targets the mRNA of PCK1 [miRTarBase; PMID 23716591]
- Acetylation at Lys70 by EP300 [SIGNOR; PMID 21726808]
- Deacetylation at Lys70 by SIRT2 [SIGNOR; PMID 21726808]
- Acetylation at Lys71 by EP300 [SIGNOR; PMID 21726808]
- Deacetylation at Lys71 by SIRT2 [SIGNOR; PMID 21726808]
- Phosphorylation at Ser90 by AKT1 [PhosphoSite, Sparser]
- Acetylation at Lys594 by EP300 [SIGNOR; PMID 21726808]
- Deacetylation at Lys594 by SIRT2 [SIGNOR; PMID 21726808]
- Binding partners, no direction known: FOXO3 [KEGG]; FOXO6 [KEGG]

Intercellular roles and location: intracellular